Reaction: H2O + ABZ-LQSGFRK(DNP)-NH2 <-> 2-Aminobenzoyl-LQ + SGFRK(DNP)-NH2 (SABIO-RK)